Drug: Betamethasone valerate (JP18/USP)
KEGG drug D01357
Also called: Beta-Val (TN); Luxiq (TN); Rinderon-V (TN)

## Properties
  Formula: C27H37FO6
  Exact mass: 476.2574
  Mol weight: 476.58

## Efficacy
  Anti-inflammatory, Glucocorticoid receptor agonist

## Targets
  NR3C1 (GR)

## Pathways of the targets
  Neuroactive ligand-receptor interaction (hsa04080)

## Class
  Anti-inflammatory
  DG01955  Corticosteroid
  DG02068  Glucocorticoid
  Dermatological agent
  DG03243  Atopic dermatitis agent

## Products
  BETAMETHASONE VALERATE (A-S Medication Solutions), BETAMETHASONE VALERATE (A-S Medication Solutions), BETAMETHASONE VALERATE (Alembic Pharmaceuticals Limited), BETAMETHASONE VALERATE (Alembic Pharmaceuticals), BETAMETHASONE VALERATE (NuCare Pharmaceuticals), BETAMETHASONE VALERATE (Padagis Israel Pharmaceuticals), BETAMETHASONE VALERATE (Preferred Pharmaceuticals), BETAMETHASONE VALERATE (Proficient Rx LP), BETAMETHASONE VALERATE (RedPharm Drug), BETAMETHASONE VALERATE (Sun Pharmaceutical Industries), BETAMETHASONE VALERATE (Taro Pharmaceuticals U.S.A.), BETAMETHASONE VALERATE (Xiromed)

## Classification
  Anatomical Therapeutic Chemical (ATC) classification > A ALIMENTARY TRACT AND METABOLISM > A07 ANTIDIARRHEALS, INTESTINAL ANTIINFLAMMATORY/ANTIINFECTIVE AGENTS > A07E INTESTINAL ANTIINFLAMMATORY AGENTS > A07EA Corticosteroids acting locally > A07EA04 Betamethasone
  Anatomical Therapeutic Chemical (ATC) classification > C CARDIOVASCULAR SYSTEM > C05 VASOPROTECTIVES > C05A AGENTS FOR TREATMENT OF HEMORRHOIDS AND ANAL FISSURES FOR TOPICAL USE > C05AA Corticosteroids > C05AA05 Betamethasone
  Anatomical Therapeutic Chemical (ATC) classification > D DERMATOLOGICALS > D07 CORTICOSTEROIDS, DERMATOLOGICAL PREPARATIONS > D07A CORTICOSTEROIDS, PLAIN > D07AC Corticosteroids, potent (group III) > D07AC01 Betamethasone
  Anatomical Therapeutic Chemical (ATC) classification > D DERMATOLOGICALS > D07 CORTICOSTEROIDS, DERMATOLOGICAL PREPARATIONS > D07X CORTICOSTEROIDS, OTHER COMBINATIONS > D07XC Corticosteroids, potent, other combinations > D07XC01 Betamethasone
  Anatomical Therapeutic Chemical (ATC) classification > H SYSTEMIC HORMONAL PREPARATIONS, EXCL. SEX HORMONES AND INSULINS > H02 CORTICOSTEROIDS FOR SYSTEMIC USE > H02A CORTICOSTEROIDS FOR SYSTEMIC USE, PLAIN > H02AB Glucocorticoids > H02AB01 Betamethasone
  Anatomical Therapeutic Chemical (ATC) classification > R RESPIRATORY SYSTEM > R01 NASAL PREPARATIONS > R01A DECONGESTANTS AND OTHER NASAL PREPARATIONS FOR TOPICAL USE > R01AD Corticosteroids > R01AD06 Betamethasone
  Anatomical Therapeutic Chemical (ATC) classification > R RESPIRATORY SYSTEM > R03 DRUGS FOR OBSTRUCTIVE AIRWAY DISEASES > R03B OTHER DRUGS FOR OBSTRUCTIVE AIRWAY DISEASES, INHALANTS > R03BA Glucocorticoids > R03BA04 Betamethasone
  Anatomical Therapeutic Chemical (ATC) classification > S SENSORY ORGANS > S01 OPHTHALMOLOGICALS > S01B ANTIINFLAMMATORY AGENTS > S01BA Corticosteroids, plain > S01BA06 Betamethasone
  Anatomical Therapeutic Chemical (ATC) classification > S SENSORY ORGANS > S01 OPHTHALMOLOGICALS > S01C ANTIINFLAMMATORY AGENTS AND ANTIINFECTIVES IN COMBINATION > S01CB Corticosteroids/antiinfectives/mydriatics in combination > S01CB04 Betamethasone
  Anatomical Therapeutic Chemical (ATC) classification > S SENSORY ORGANS > S02 OTOLOGICALS > S02B CORTICOSTEROIDS > S02BA Corticosteroids > S02BA07 Betamethasone
  Anatomical Therapeutic Chemical (ATC) classification > S SENSORY ORGANS > S03 OPHTHALMOLOGICAL AND OTOLOGICAL PREPARATIONS > S03B CORTICOSTEROIDS > S03BA Corticosteroids > S03BA03 Betamethasone
  USP drug classification > Dermatological Agents > Dermatitis and Pruitus Agents > Glucocorticoids, Medium Potency > Betamethasone
  Therapeutic category of drugs in Japan > 2  Agents affecting individual organs > 26  Epidermides > 264  Analgesics, anti-itchings, astringents, anti-inflammatory agents > 2646  Adrenocorticotropic hormones
  Classification of Japanese OTC drugs > Agents for integumentary system > 56 Purulent skin remedies
  Classification of Japanese OTC drugs > Agents for integumentary system > 57 Analgesic, antipruritic, astringent, and anti-inflammatory remedies (incl. gel patches)
  Risk category of Japanese OTC drugs > Designated second-class OTC drugs > Inorganic and organic chemicals > Betamethasone valerate
  Risk category of Japanese OTC drugs > Second-class OTC drugs > Inorganic and organic chemicals > Betamethasone valerate
  Drug groups > Anti-inflammatory > DG01955  Corticosteroid > DG02068  Glucocorticoid > DG00095  Betamethasone
  Drug groups > Dermatological agent > DG03243  Atopic dermatitis agent
  Drug classes > Anti-inflammatory > DG01955  Corticosteroid
  Drug classes > Dermatological agent > DG03243  Atopic dermatitis agent
  Target-based classification of drugs > Nuclear receptors > Estrogen like receptors > 3-Ketosteroid receptor > NR3C1 (GR)
  Drugs listed in the Japanese Pharmacopoeia > Chemicals
  Topical steroids potency [br08317.html] > Classification in Japan
  Rx-to-OTC switch list in Japan [br08314.html]

## Comment
  Therapeutic category: 2646
  ATC code: A07EA04 C05AA05 D07AC01 D07XC01 H02AB01 R01AD06 R03BA04 S01BA06 S01CB04 S02BA07 S03BA03
  Chemical structure group: DG00095
  Product (DG00095): D00244<JP> D00972<JP> D01357<JP/US> D01637<JP/US> D02032<JP>
  Product (mixture): D04773<JP> D04796<JP>

## Cross-references
  CAS: 2152-44-5
  PubChem: 7848420
  LigandBox: D01357
  NIKKAJI: J7.337G
